Reaction catalysed:
- Co(I)-[methanol-specific corrinoid protein] + methanol + H(+) = methyl-Co(III)-[methanol-specific corrinoid protein] + H2O
Rhea reactions: Co(I)-[methanol-specific corrinoid protein] + methanol + H(+) = methyl-Co(III)-[methanol-specific corrinoid protein] + H2O (RHEA:45204)

Swiss-Prot proteins (1 in 1 organisms):
- Methanosarcina barkeri (strain Fusaro / DSM 804): mtaB (Q46EH3)

This is EC 2.1.1.90, methanol--corrinoid protein Co-methyltransferase.
Other names: methanol--5-hydroxybenzimidazolylcobamide Co-methyltransferase
Class: Transferases (EC 2.-.-.-) > Transferring one-carbon groups (EC 2.1.-.-) > Methyltransferases (EC 2.1.1.-)
Comments:
- The enzyme, which catalyzes the transfer of methyl groups from methanol to a methanol-specific corrinoid protein (MtaC), is involved in methanogenesis from methanol.
- Methylation of the corrinoid protein requires the central cobalt to be in the Co(I) state.
- During methylation the cobalt is oxidized to the Co(III) state.
- Free cob(I)alamin can substitute for the corrinoid protein in vitro.
- Inactivated by oxygen and other oxidizing agents, and reactivated by catalytic amounts of ATP and hydrogen.
